MapMan analysis for significant differentially expressed genes
Understanding Rice-Magnaporthe Oryzae Interaction in Resistant and Susceptible Cultivars of Rice under Panicle Blast Infection Using a Time-Course Transcriptome Analysis. Vishesh Kumar, et al. Genes (Basel). 2021 Feb;12(2):301. PMC7924189, F5

MapMan analysis for significant differentially expressed genes. MapMan overview of significant (FDR adjusted p ≤ 0.05 & log2 fold change ≥2) differentially expressed loci (SDEL) involved in biotic stress pathway, in HP2216 and Tetep, at different time intervals of M. oryzae infection. SDEL are binned to MapMan functional categories and values represented as log2 fold change values. (A,B) MapMan overview of SDEL in biotic stress pathways in HP2216 and Tetep respectively at 48 hpi. (C,D) MapMan overview of SDEL in biotic stress pathways in HP2216 and Tetep respectively at 72 hpi. (E,F) MapMan overview of SDEL in biotic stress pathways in HP2216 and Tetep respectively at 96 hpi. Red color represents up-regulated loci and green represents down-regulated loci.ABA, abscisic acid; JA, jasmonic acid; SA, salicylic acid; HSPs, heat shock proteins; R genes, resistance genes; ERF, ethylene response factor; bZIP, basic region-leucine zipper; WRKY, WRKY family of transcription factors; MYB, myeloblastosis family of transcription factors; DOF, DNA-binding with one finger plant specific transcription factors; MAPK, mitogen-activated protein kinase; PR-protein, pathogenesis-related protein.
